Compound: Fonofos
KEGG compound C18987
Also called: Dyphonate

[Properties]
* Formula: C10H15OPS2
* Exact mass: 246.0302
* Mol weight: 246.33

[Classification]
* Pesticides > Obsolete pesticides > Insecticides > Organophosphorus insecticides

[Cross-references]
* CAS: 944-22-9
* PubChem: 124489659
* ChEBI: 38689
